Potential therapeutics for SARS (part 1 of 2)

Organism: Homo sapiens
Source: Reactome R-HSA-9679191

The search for drugs to prevent or reduce the severity of human infection with SARS-CoV-1 or SARS-CoV-2 has centered on ones that are effective in treatment of human infections with other RNA viruses or in diminishing cytokine storms and other pathologies due to destructive host reactions. The interactions of a large number of these candidate drugs with their known viral and human protein targets are annotated, as are some drugs that inhibit Cytochrome P450 (CYP) oxidoreductases to prolong the plasma half-lives of antiviral drugs. In addition, effects of these drugs on unrelated essential human proteins, that might limit their use in vivo, are annotated.
A notable success of this search is a combination treatment, Paxlovid (NCT04960202), involving ritonavir, an inhibitor of CYP3A4 and CYP2B6 oxidoreductases, and nirmatrelvir, an inhibitor of SARS-CoV-2 3CLp protease, to block steps in maturation of viral replicase proteins (Hashemian et al. 2023).
PMID: 32205870, 37018987, 32256547

Parent pathway: SARS-CoV Infections

Steps (the source gives no order), 36 in all:

Step 1. BRD4 binds fedratinib
Equation: BRD4 + TG101348 → BRD4:fedratinib
Location: nucleoplasm
Bromodomain-containing protein 4 (BRD4) binds inhibitory small molecules including fedratinib, modifying or inhibiting its role in histone code reading via recognition of acetylated histones (Lucas et al. 2013). Fedratinib also binds and inhibits JAK2 (Ciceri et al. 2014), raising the possibility that this drug might target two aspects of host responses to coronavirus infection.
Where:
  TG101348 = fedratinib [Guide to Pharmacology:5716]
  BRD4:fedratinib = complex of BRD4, TG101348
PMID: 24272870, 24584101

Step 2. FURIN binds furin inhibitors
Equation: FURIN inhibitors [extracellular region] + Furin [plasma membrane] → FURIN:FURIN inhibitors [plasma membrane]
Furin and related proprotein convertases (PCs) cleave the multibasic motifs R-X-R/K/X-R in precursor proteins, transforming latent proproteins into biologically active proteins and peptides. Furin is present both in the intracellular secretory pathway and at the cell surface. Intracellular furin processes its multiple normal cellular targets in the Golgi and secretory vesicle compartments. Cell surface furin-mediated cleavage of coat proteins of viral pathogens including influenza A-H5N1 (bird flu), flaviviruses, and Marburg and Ebola viruses and of anthrax and botulinum toxins, enables entry into host cells to cause disease onset (Braun & Sauter 2019). Cell surface furin inhibitors capric acid, pirfenidone (Burghardt et al. 2007) and MI-1148 (Hardes et al. 2015) inhibit furin activity thereby exhibiting a protective effect against some toxins and inhibiting the spread of several pathogenic viruses (Hardes et al. 2015). Inhibitors of PCs represent a potential therapeutic anti-SARS activity (Bergeron et al. 2005, Izaguirre 2019).
Where:
  FURIN inhibitors = any of capric acid, pirfenidone, MI-1148
  capric acid = decanoic acid [Guide to Pharmacology:5532]
  pirfenidone = pirfenidone [Guide to Pharmacology:7532]
  MI-1148 = MI-1148 [Guide to Pharmacology:8601]
  FURIN:FURIN inhibitors = complex of FURIN inhibitors, Furin
PMID: 31505793, 25974265, 31406574, 15596135, 17234158

Step 3. NFE2L2 inducers bind to KEAP1:CUL3:RBX1:NFE2L2
Equation: KEAP1:NEDD8-CUL3:RBX1:NFE2L2 + NFE2L2 inducers → NFE2L2 inducers:KEAP1:CUL3:RBX1:NFE2L2
Location: cytosol
KEAP1:CUL3:RBX1-mediated degradation of NFE2L2 is relieved in the presence of oxidative or electrophilic stress, allowing NFE2L2 to translocate to the nucleus to support expression of target genes. NFE2L2 'inducers' are a varied group of endogenous and extracellular chemicals, including a number of pharmaceutical compounds approved for clinical use (reviewed in Cuadrado, 2019; Baird and Yamamoto, 2020).
The mechanism by which NFE2L2:KEAP1 complex senses the oxidative stress and triggers NFE2L2 nuclear localization is unclear. It has been proposed that KEAP1, which is rich in reactive cysteines, may directly sense the oxidative stress via thiol modification and undergo conformational changes that stabilize NFE2L2 (Itoh et al. 1999). The reactive cysteine residues within KEAP1 undergo oxidation and form an intramolecular disulfide bond. Human KEAP1 has 27 cysteine residues and among those C257, C273, C288 and C297 are most reactive and can be oxidized. C273 of one KEAP1 molecule probably forms an intermolecular disulfide bridge with C288 of a second KEAP1 molecule (Zhang & Hannink 2003, Wakabayashi et al. 2004; reviewed in Baird and Yamamoto, 2020). Different NFE2L2 inducers can be grouped on the basis of which KEAP1 cysteine residues are involved in mediating their response (reviewed in Baird and Yamamoto, 2020).
NFE2L2 inducers (e.g. sulforaphane, fumarates, and their derivatives) block ubiquitination of NFE2L2 by binding more or less irreversibly to L-cysteine 151 and other cysteine residues of KEAP1 (Brennan et al, 2015; Hu et al, 2011; Unni et al, 2020; Zhu et al, 2019). This strongly enhances induction of expression of all genes with antioxidant response elements (ARE), including HMOX1 and NQO1, among many others (Hong et al, 2005; reviewed in Baird and Yamamoto, 2020).
Sulforaphane has proved to be an effective chemoprotective agent in cell culture, carcinogen-induced and genetic animal cancer models, as well as in xenograft models of cancer (Clarke et al, 2008). These preclinical studies demonstrate chemopreventive mode of actions of isothiocyanates, mainly related to a) detoxification (induction of phase II enzymes), b) anti-inflammatory properties by down-regulation of NFkappaB activity, c) cyclin-mediated cell cycle arrest and d) epigenetic modulation by inhibition of histone deacetylase activity. First prospective clinical trials were promising in patients with risk of prostate cancer recurrence (Gründemann and Huber, 2018; Kamal et al, 2020)
In cancer treatment, sulforaphane exhibited promising inhibitory effects on breast cancer, lung cancer, liver cancer, and other malignant tumors (Wu et al, 2020)
Five clinical trials showed a significant positive correlation between sulforaphane use and autism spectrum disorder (ASD) behavior and cognitive function. The current evidence shows with minimal side effects observed that sulforaphane appears to be a safe and effective treatment option for ASD (McGuinness and Kim, 2020).
Dimethyl fumarate (DMF) was effective in reducing the proportion of patients with MS relapse at 2 years (primary endpoint of DEFINE) and the annualized relapse rate (primary endpoint of CONFIRM) compared with placebo, with reduced disability progression also observed with the drug versus placebo in DEFINE. Dimethyl fumarate also reduced disease activity measures relative to placebo in these trials (Burness and Deeks, 2014; Xu et al, 2015). DMF is completely metabolized to monomethyl fumarate (MMF), and by giving it directly the usually mild side effects are alleviated further (Wynn et al, 2020).
Sulforaphane and dimethyl fumarate show IFN-independent antiviral activity. Both inhibit SARS-CoV-2 replication in vitro. Sulforaphane also inhibits seasonal coronavirus HCoV-OC43 (Olagnier et al, 2020; Ordonez et al, 2021).
Where:
  KEAP1:NEDD8-CUL3:RBX1:NFE2L2 = complex of 2 KEAP1:NEDD8-CUL3:RBX1, NFE2L2
  KEAP1:NEDD8-CUL3:RBX1 = complex of G76-NEDD8-K712-CUL3, RBX1, KEAP1
  G76-NEDD8-K712-CUL3: with neddylated lysine at 712
  NFE2L2 inducers = any of sulforaphane, MMF, DMF
  sulforaphane = sulforaphane [Guide to Pharmacology:6569]
  MMF = monomethyl fumarate [Guide to Pharmacology:5786]
  DMF = dimethyl fumarate [Guide to Pharmacology:7045]
  NFE2L2 inducers:KEAP1:CUL3:RBX1:NFE2L2 = complex of KEAP1:NEDD8-CUL3:RBX1:NFE2L2, NFE2L2 inducers
PMID: 32111265, 29111351, 32629403, 32284348, 18504070, 30610225, 14585973, 25793262, 24623127, 33013262, 25900414, 16359182, 33009401, 33791708, 21391649, 14764894, 30599261, 32672401, 32152852
Follows, from another pathway: NRF2 binds KEAP1 E3 complex (in Neddylation)

Step 4. C-ter TLR7 dimer binds HCQ
Equation: C-ter TLR7 dimer [endosome membrane] + HCQ [cytosol] → C-ter TLR7 dimer:HCQ [endosome membrane]
Toll-like receptor 7 (TLR7) is a key component of innate and adaptive immunity. It controls the host immune response against pathogens by stimulating dendritic cells and macrophages to secrete interferon alpha and other proinflammatory and regulatory cytokines (Lenert 2010). Hydroxychloroquine (HCQ) binds and antagonises TLR7 (Lamphier et al. 2014), and thus inhibits interferon alpha production. HCQ is used clinically to treat systemic lupus erythromatosis and other autoimmune disorders (Costedoat Chalumeau et al. 2014).
HCQ’s immunomodulatory properties may be useful for treatment of patients with COVID-19 (Sinha & Balayla 2020, Colson et al. 2020).
Where:
  C-ter TLR7 dimer = complex of 2 C-ter TLR7
  HCQ = hydroxychloroquine [Guide to Pharmacology:7198]
  C-ter TLR7 dimer:HCQ = complex of C-ter TLR7 dimer, HCQ
PMID: 24855048, 32295814, 24342772, 31283223, 20490286, 32145363

Step 5. FKBP1A binds tacrolimus
Equation: FK506 + FKBP1A → FKBP1A:tacrolimus
Location: cytosol
Tacrolimus (also FK-506 or Fujimycin) is a macrolide compound obtained from Streptomyces hygroscopicus that acts by selectively blocking the transcriptional activation of cytokines thereby inhibiting cytokine production. It is bioactive only when bound to immunophilins. Tacrolimus is an immunosuppressive drug whose main use is after organ transplant to reduce the activity of the patient's immune system and so the risk of organ rejection. It reduces peptidyl-prolyl isomerase activity by binding to the immunophilin FKBP1A, creating a new complex. This complex inhibits calcineurin (Bierer et al. 1991) which inhibits T-lymphocyte signal transduction and IL-2 transcription (Kino et al. 1987, Ding et al. 2019).
Where:
  FK506 = tacrolimus [Guide to Pharmacology:6784]
  FKBP1A:tacrolimus = complex of FK506, FKBP1A
PMID: 2445721, 30294901, 1715244

Step 6. IFNAR1:TYK2 binds TYK2 inhibitors
Equation: TYK2 inhibitors [cytosol] + IFNAR1:TYK2 [plasma membrane] → IFNAR1:TYK2:TYK2 inhibitors [plasma membrane]
Non-receptor tyrosine-protein kinase TYK2 binds and is inhibited by several small molecule drugs (Clark et al. 2014, Gibbons et al. 2012). TYK2 is related to the Janus kinases (JAKs) family of intracellular tyrosine kinases that play an essential role in the signaling of numerous cytokines that have been implicated in the pathogenesis of inflammatory diseases. Drugs that inhibit these kinases are thus plausible candidates for treatment of severe host inflammatory reactions to viral infection (Richardson et al. 2020, Stebbing et al. 2020).
Where:
  TYK2 inhibitors = any of LY3009104, INC424, CP-690550
  LY3009104 = baricitinib [Guide to Pharmacology:7792]
  INC424 = ruxolitinib [Guide to Pharmacology:5688]
  CP-690550 = tofacitinib [Guide to Pharmacology:5677]
  IFNAR1:TYK2 = complex of IFNAR1, TYK2
  IFNAR1:TYK2:TYK2 inhibitors = complex of TYK2 inhibitors, IFNAR1:TYK2
PMID: 24417533, 32113509, 23061660, 32032529

Step 7. PDCD1 binds PDCD1 inhibitors
Equation: PDCD1 inhibitors [extracellular region] + PDCD1 [plasma membrane] → PDCD1:PDCD1 inhibitors [plasma membrane]
Programmed cell death protein 1 (PDCD1, PD-1) is an immune checkpoint protein that guards against autoimmunity. It is a cell-surface protein expressed on T cells and pro-B cells. PDCD1 inhibitors are a group of checkpoint inhibitor drugs that block the activity of PDCD1 present on the surface of these cells. They are mainly used in the treatment of various cancers.
Cemiplimab (Libtayo, REGN-2810) is the first FDA approval of a drug specifically for the treatment of advanced cutaneous squamous cell carcinoma (CSCC) (Burova et al. 2017, Migden et al. 2018). Nivolumab (Opdivo) is a fully human IgG4 antibody targeting the immune checkpoint programmed death receptor 1 (PD1) (Tan et al. 2017) indicated for many cancers (Yaghoubi et al. 2019). Camrelizumab (SHR-1210) is a fully human anti-programmed cell death 1 (PD1) monoclonal antibody being developed as an immuno-oncology therapeutic (Markham & Keam 2019).
Clinical efficacy of camrelizumab plus thymosin in patients with COVID-19 is evaluated in clinical trial NCT04268537.
Where:
  PDCD1 inhibitors = any of REGN2810 (10090), MDX-1106 (7335), camrelizumab (9758)
  PDCD1:PDCD1 inhibitors = complex of PDCD1 inhibitors, PDCD1
PMID: 31313098, 28265006, 29863979, 28165004, 21154117, 23302904, 30522017

Step 8. NS5B binds ribavirin
Equation: RBV + NS5B → NS5B:ribavirin
Location: cytosol
Ribavirin is a synthetic guanosine nucleoside and antiviral agent that interferes with the synthesis of viral mRNA, possessing a broad-spectrum activity against several RNA and DNA viruses (Crotty et al. 2000). It is primarily indicated for use in treating hepatitis C (HCV) and viral hemorrhagic fevers (Maag et al. 2001). Ribavirin is reported to have several mechanisms of actions that lead to inhibition of viral RNA and protein synthesis. After activation by adenosine kinase to ribavirin mono-, di-, and triphosphate metabolites, ribavirin triphosphate (RTP) is the predominant metabolite which directly inhibits viral mRNA polymerase by binding to the nucleotide binding site of the enzyme. Here, ribavirin binding to NS5B, the viral mRNA polymerase of HCV is annotated. This binding prevents the binding of the correct nucleotides, leading to a reduction in viral replication or to the production of defective virions (Te et al. 2007).
Ribavirin is currently being investigated for patients with COVID-19 (Chinese clinical trial registry no. ChiCTR2000029387) (Elfiky 2020).
Where:
  RBV = ribavirin [Guide to Pharmacology:6842]
  NS5B:ribavirin = complex of RBV, NS5B
PMID: 11602568, 11100123, 21960835, 32119961

Step 9. IFNGR1:JAK1:INFGR2:JAK2 binds JAK1,2 inhibitors
Equation: JAK1,2 inhibitors [cytosol] + IFNGR1:JAK1:INFGR2:JAK2 [plasma membrane] → IFNGR1:JAK1:INFGR2:JAK2:JAK1,2 inhibitors [plasma membrane]
Janus Kinase 2 (JAK2) binds and is inhibited by several small molecule drugs (Clark et al. 2014, Fridman et al. 2010, Hanan et al. 2012). The Janus kinases (JAKs) are a family of intracellular tyrosine kinases that play an essential role in the signaling of numerous cytokines that have been implicated in the pathogenesis of inflammatory diseases. Drugs that inhibit these kinases such as baricitinib, tofacitinib and ruxolitinib are thus plausible candidates for treatment of severe host inflammatory reactions to viral infection (Peterson et al. 2020, Richardson et al. 2020).
Where:
  JAK1,2 inhibitors = any of LY3009104, INC424, CP-690550, delgocitinib
  delgocitinib = delgocitinib [Guide to Pharmacology:9619]
  IFNGR1:JAK1:INFGR2:JAK2 = complex of 2 IFNGR1:JAK1, 2 IFNGR2:JAK2
  IFNGR1:JAK1 = complex of IFNGR1, JAK1
  IFNGR2:JAK2 = complex of JAK2, IFNGR2
  IFNGR1:JAK1:INFGR2:JAK2:JAK1,2 inhibitors = complex of JAK1,2 inhibitors, IFNGR1:JAK1:INFGR2:JAK2
PMID: 24417533, 20130243, 20363976, 23061660, 32278797, 32032529

Step 10. ITGA4:ITGB1 binds natalizumab
Equation: AN100226 (6591) [extracellular region] + VLA-4 [plasma membrane] → ITGA4:ITGB1:natalizumab [plasma membrane]
Integrins are the receptors that mediate cell adhesion to the extracellular matrix (ECM). They are involved in cell adhesion and recognition in a variety of processes including embryogenesis, hemostasis, tissue repair, immune response and metastatic diffusion of tumor cells. Integrin alpha-4 (ITGA4) is a receptor for fibronectin. ITGA4 functions as a heterodimer of an alpha subunit and the beta subunit of either the beta-1 chain or the beta-7 chain (ITGA4:ITGB1 shown here).
Natalizumab (Tysabri) is a humanised monoclonal antibody against the cell adhesion molecule α4-integrin. It is a medication used to treat multiple sclerosis and Crohn's disease (No authors 2004). It binds to the α4-subunit of α4b1 and α4b7 integrins expressed on the surface of all leukocytes except neutrophils, and inhibits the α4-mediated adhesion of leukocytes to their counter-receptors. This is thought to reduce the ability of inflammatory immune cells to attach to and pass through the cell layers lining the intestines and blood–brain barrier (Rice et al. 2005).
Where:
  VLA-4 = complex of ITGB1, ITGA4
  ITGA4:ITGB1:natalizumab = complex of AN100226 (6591), VLA-4
PMID: 15851719, 15293871

Step 11. JAK3 binds JAK3 inhibitors
Equation: JAK3 inhibitors + JAK3 → JAK3:JAK3 inhibitors
Location: cytosol
Janus Kinase 3 (JAK3) binds and is inhibited by several small molecule drugs (Clark et al. 2014, Changelian et al. 2003, Flanagan et al. 2010, Dhillon 2017, Chi et al. 2020). The Janus kinases (JAKs) are a family of intracellular tyrosine kinases that play an essential role in the signaling of numerous cytokines that have been implicated in the pathogenesis of inflammatory diseases. Drugs that inhibit these kinases such as baricitinib, tofacitinib, ruxolitinib and tofacitinib are thus plausible candidates for treatment of severe host inflammatory reactions to viral infection (Peterson et al. 2020, Richardson et al. 2020).
Where:
  JAK3 inhibitors = any of LY3009104, ACP-196, INC424, CP-690550, ibrutinib
  ACP-196 = acalabrutinib [Guide to Pharmacology:8912]
  ibrutinib = ibrutinib [Guide to Pharmacology:6912]
  JAK3:JAK3 inhibitors = complex of JAK3 inhibitors, JAK3
PMID: 24417533, 14593182, 21105711, 29139090, 32278797, 31918398, 32032529

Step 12. S1PR1 binds S1PR1 agonists
Equation: S1PR1 agonists [extracellular region] + S1PR1 [plasma membrane] → S1PR1:S1PR1 agonists [plasma membrane]
Sphingosine-1-phosphate (S1P) is a bioactive sphingolipid that regulates a diverse range of physiological processes such as lymphocyte trafficking, cardiac function, vascular development, and inflammation. S1P receptor 1 (S1PR1) agonists possess immunomodulatory/immunosuppresant actions. The S1PR1 agonists fingolimod (FTY720) (Chun & Hartung 2010), siponimod (BAF312) (Pan et al. 2013, Glaenzel et al. 2018) and ozanimod (Scott et al, 2016) are effective immunology modulators which are widely used in the treatment of multiple sclerosis.
Fingolimod is being investigated in the management of inflammation caused by COVID-19 (Phase 2 study NCT04280588).
Where:
  S1PR1 agonists = any of BAF312, FTY720, ozanimod
  BAF312 = siponimod [Guide to Pharmacology:9289]
  FTY720 = fingolimod [Guide to Pharmacology:2407]
  ozanimod = ozanimod [Guide to Pharmacology:8709]
  S1PR1:S1PR1 agonists = complex of S1PR1 agonists, S1PR1
PMID: 26990079, 20061941, 24900670, 29735753
Leads on, in another pathway, to: S1PR1 bind S1P (in Lysosphingolipid and LPA receptors)

Step 13. ROCK1,2 bind ROCKi
Equation: ROCK1,ROCK2 + ROCKi → ROCK1,ROCK2:ROCKi
Location: cytosol
Ripasudil (Glanatec), as its hydrochloride hydrate (K-115), is a specifc Rho-associated coiled-coil containing protein kinase (ROCK) inhibitor (ROCKi) used for the treatment of glaucoma and ocular hypertension in Japan (Garnock-Jones 2014). Netarsudil is a USA-approved ROCKi used to treat glaucoma and ocular hypertenstion (Sturdivant et al. 2016, Tanna & Johnson 2018).
Where:
  ROCK1,ROCK2 = any of Rock1, ROCK2
  ROCKi = any of ripasudil, netarsudil
  ripasudil = ripasudil [Guide to Pharmacology:10423]
  netarsudil = netarsudil [Guide to Pharmacology:9322]
  ROCK1,ROCK2:ROCKi = complex of ROCK1,ROCK2, ROCKi
PMID: 25414122, 27072905, 30007591

Step 14. IFNAR2:JAK1:STAT2 binds JAK1,2 inhibitors
Equation: IFNAR2:JAK1:STAT2 [plasma membrane] + JAK1,2 inhibitors [cytosol] → IFNAR2:JAK1:STAT2:JAK1,2 inhibitors [plasma membrane]
The Janus kinases (JAKs) are a family of intracellular tyrosine kinases that play an essential role in the signaling of numerous cytokines that have been implicated in the pathogenesis of inflammatory diseases. JAK1 binds to and is inhibited by several small molecule drugs (Clark et al. 2014, Fridman et al. 2010). Drugs that inhibit these kinases such as baricitinib, tofacitinib, delgocitinib and ruxolitinib are thus plausible candidates for treatment of severe host inflammatory reactions to viral infection (Peterson et al. 2020, Richardson et al. 2020).
Where:
  IFNAR2:JAK1:STAT2 = complex of STAT2, IFNAR2-2, JAK1
  IFNAR2:JAK1:STAT2:JAK1,2 inhibitors = complex of IFNAR2:JAK1:STAT2, JAK1,2 inhibitors
PMID: 24417533, 20130243, 32511913, 20363976, 32278797, 32032529

Step 15. TUBB binds colchicine
Equation: colchicine + TUBB → TUBB:colchicine
Location: cytosol
Colchicine is an antimitotic agent used to treat gout and Behçet's disease (Cerquaglia et al. 2005, Saleh & Arayssi 2014, Angelidis et al. 2018). It works by decreasing inflammation. Colchicine primarily inhibits tubulin (TUBB) (Lu et al. 2012), preventing microtubule polymerization and thereby disrupts inflammasome activation, microtubule-based inflammatory cell chemotaxis, generation of leukotrienes and cytokines, and phagocytosis.
The COLCORONA trial conducted by the Montreal Heart Institute (MHI) (https://clinicaltrials.gov/ct2/show/NCT04322682) showed that the use of colchicine was associated with statistically significant reductions in the risk of death or hospitalization in patients with Covid-19 compared to placebo. Colchinine showed efficacy in preventing the 'cytokine storm' and other complications associated with Covid-19.
Where:
  colchicine = colchicine [Guide to Pharmacology:2367]
  TUBB:colchicine = complex of colchicine, TUBB
PMID: 22814904, 29359661, 24790727, 15720245

Step 16. ACE2 is glycosylated to glycosylated-ACE2
Equation: ACE2 [endoplasmic reticulum lumen] + 6 N-glycan [endoplasmic reticulum lumen] → glycosylated-ACE2 [plasma membrane]
Inhibited by: CQ [endoplasmic reticulum lumen]
In the course of its transport to the cell surface Angiotensin Converting Enzyme 2 (ACE2) is glycosylated, a process inhibited by chloroquine in cell culture conditions (Vincent et al. 2005).
Where:
  glycosylated-ACE2: with N4-glycosyl-L-asparagine at 53, N4-glycosyl-L-asparagine at 90, N4-glycosyl-L-asparagine at 103, N4-glycosyl-L-asparagine at 322, N4-glycosyl-L-asparagine at 432, N4-glycosyl-L-asparagine at 546
  CQ = chloroquine [Guide to Pharmacology:5535]
PMID: 16115318
Leads on, in another pathway, to: Spike glycoprotein of SARS coronavirus binds ACE2 on host cell (in Attachment and Entry)

Step 17. TBK1 binds amlexanox
Equation: AA-673 + dsDNA:ZBP1:pS-172-TBK1 → TBK1:amlexanox
Location: cytosol
The Serine/threonine-protein kinase TBK1 binds amlexanox, a small-molecule drug that reduces imflammatory processes associated with obesity (Reilly et al. 2013). TBK1 is a component of a signaling cascade that targets IRF3, which in turn appears to be a key mediator of the resistance observed in bats to symptoms of coronavirus infection (Banerjee et al. 2020).
Where:
  AA-673 = amlexanox [Guide to Pharmacology:7113]
  dsDNA:ZBP1:pS-172-TBK1 = complex of 2 p-S172-TBK1, dsDNA:ZBP1
  p-S172-TBK1: with O-phospho-L-serine at 172
  dsDNA:ZBP1 = complex of ZBP1:ZBP1, ZBP1 ligand
  ZBP1:ZBP1 = complex of 2 ZBP1
  ZBP1 ligand = any of HCMV dsDNA, HSV2 dsDNA
  TBK1:amlexanox = complex of AA-673, dsDNA:ZBP1:pS-172-TBK1
PMID: 23396211, 32179480

Step 18. RIPK1 binds ponatinib
Equation: AP24534 [extracellular region] + RIPK1 [plasma membrane] → RIPK1:ponatinib [plasma membrane]
TNF-alpha signaling leads to the assembly of a large receptor-bound signaling complex, which includes multiple adaptors (TRADD, TRAF2, and RIPK1), and E3 ubiquitin ligases (cIAP1/2, LUBAC complex). RIPK1 thus plays a critical role in mediating both normal and pathological responses downstream of TNFR1 and RIPK1 inhibitors, including ponatrinib, have progressed successfully passed human phase I clinical studies (Degterev et al. 2020, Najjar et al. 2015).
Where:
  AP24534 = ponatinib [Guide to Pharmacology:5890]
  RIPK1:ponatinib = complex of AP24534, RIPK1
PMID: 25801024, 31048504

Step 19. AP2 binds chlorpromazine
Equation: AP-2 Complex + chlorpromazine → AP2:chlorpromazine
Location: cytosol
The human adaptor protein complex 2 (AP2) is involved in clathrin-dependent endocytosis in which cargo proteins are incorporated into vesicles surrounded by clathrin (clathrin-coated vesicles, CCVs) which are destined for fusion with the early endosome. Chlorpromazine was the first antipsychotic drug developed for the treatment of schizophrenia. Chlorpromazine is a cationic amphiphilic drug that disrupts clathrin-mediated endocytosis by inhibiting the relocation of clathrin and AP2 from the cell surface (Inoue et al. 2007, Yao et al. 2002). Chlorpromazine may also inhibit the replication of MERS and SARS viruses.
Where:
  AP-2 Complex = complex of AP2S1, Adaptor protein complex 2 (AP-2) large adaptins, AP2M1, AP2B1
  Adaptor protein complex 2 (AP-2) large adaptins = any of AP2A2(1-939), AP2A1
  chlorpromazine = chlorpromazine [Guide to Pharmacology:83]
  AP2:chlorpromazine = complex of AP-2 Complex, chlorpromazine
PMID: 17522231, 12429842

Step 20. FNTB inhibitors bind FNTA:FNTB
Equation: FNTB inhibitors + FNTA:FNTB → FNTA:FNTB:FTase inhibitors
Location: cytosol
Because prenylation is important for RAS membrane localization and function, inhibition of this step of RAS processing was viewed as a promising early therapeutic target for RAS-driven cancers (reviewed in Gysin et al, 2011). Farnesyltransferase inhibitors such as lonafarnib and tipifarnib are small molecule CaaX competitive inhibitors that inhibit cell growth of a range of cancer cell lines and tumor xenografts (Njoroge et al, 1998; End et al, 2001; Liu et al, 1998; Ashar et al, 2001). Unfortunately, the clinical use of these drugs is hampered by the fact that both KRAS and NRAS can be geranylgeranylated when FTase is inhibited, restoring membrane localization and function (Fiordalisi et al, 2003). FTase inhibitors may have clinical use in the treatment of HRAS driven cancers, such as bladder and thyroid cancers (reviewed in Gysin et al, 2011; Lu et al, 2016).
Lonafarnib is a farnesyltransferase inhibitor of growth factor signalling that prevented SARS-CoV-2 replication in Caco-2 and UKF-RC-2 cells at clinically achievable concentrations (Klann et al, 2020).
Where:
  FNTB inhibitors = any of tipifarnib, lonafarnib, BMS-214662, FTI 276, L-739,750, L-778123, LB42908
  tipifarnib = tipifarnib [Guide to Pharmacology:8025]
  lonafarnib = lonafarnib [Guide to Pharmacology:8024]
  BMS-214662 = BMS-214662 [Guide to Pharmacology:8026]
  FTI 276 = FTI 276 [Guide to Pharmacology:6531]
  L-739,750 = L-739,750 [Guide to Pharmacology:8030]
  L-778123 = L-778123 [PubChem Compound:216453]
  LB42908 = LB42908 [Guide to Pharmacology:8028]
  FNTA:FNTB = complex of FNTA(2-379), FNTB
  FNTA:FNTB:FTase inhibitors = complex of FNTB inhibitors, FNTA:FNTB
PMID: 32877642, 9810004, 21779505, 11196150, 11120601, 9822558, 27396271

Step 21. VEGFA-165 dimer binds VEGFA inhibitors
Equation: VEGFA inhibitors + VEGFA-165 dimer → VEGFA-165 dimer:VEGFA inhibitors
Location: extracellular region
In normal development vascular endothelial growth factors (VEGFs) are crucial regulators of vascular development during embryogenesis (vasculogenesis) and blood-vessel formation in the adult (angiogenesis). In tumor progression, activation of VEGF pathways promotes tumor vascularization, facilitating tumor growth and metastasis. Abnormal VEGF function is also associated with inflammatory diseases including atherosclerosis, and hyperthyroidism. Inhibition of this process may provide clinical benefits to patients suffering from cancer, diabetic macular edema (DME) and age-related macular degeneration (AMD). VEGFA inhibitors are therapeutic options for these diseases (Melincovici et al. 2018, Aguilar-Cazares et al. 2019, Kim et al. 2019).
Aflibercept is a recombinant protein which is indicated for DME, AMD and part of a combined treatment for metastatic colorectal cancer (Chu 2009, Tang & Moore 2013).
Abicipar Pegol (MP0112) is an investigational compound that has been used in trials studying the treatment of DME and AMD (Campochiaro et al. 2013).
Brolucizumab (RTH258, ESBA1008,4) is a monoclonal antibody indicated to treat AMD (Yannuzzi et al. 2019).
Pegaptanib is a polynucleotide aptamer used to treat AMD (Gragoudas et al. 2004, Vinores 2006).
Ranibizumab is a recombinant humanized IgG1 kappa isotype monoclonal antibody fragment designed for intraocular use. It is indicated for the treatment of DME and AMD (Nguyen et al. 2006, Ferrara et al. 2006).
Vanucizumab is an investigational monoclonal antibody that has been used in trials studying the treatment of colorectal cancer and advanced/metastatic solid tumours (Hidalgo et al. 2018, Bendell et al. 2019).
Bevacizumab (Avastin) is a humanized monoclonal IgG antibody, and inhibits angiogenesis by binding and inhibiting VEGFA (Papachristos et al. 2019). Researchers have identified higher VEGF expression in patients with COVID-19, which may contribute to lung pathologies. Bevacizumab is being investigated for the treatment of lung complications associated with severe cases of COVID-19 (Phase 2/3 NCT04275414) (Rosa & Santos 2020).
Where:
  VEGFA inhibitors = any of aflibercept (6786), bevacizumab (6771), brolucizumab (8713), pegaptanib, ranibizumab (6779), vanucizumab (9132), abicipar pegol (8371)
  pegaptanib = pegaptanib [Guide to Pharmacology:6836]
  VEGFA-165 dimer = complex of 2 VEGFA-165
  VEGFA-165 dimer:VEGFA inhibitors = complex of VEGFA inhibitors, VEGFA-165 dimer
PMID: 31921656, 17046701, 15625332, 17031284, 31570519, 24179482, 17717967, 31413539, 30173249, 31359157, 32256547, 31752122, 29217526, 23218689, 19236257

Step 22. NR3C1 binds NR3C1 agonists
Equation: HSP90:ATP:FKBP4:PTGES3:NR3C1 + NR3C1 agonists → HSP90:ATP:FKBP4:PTGES3:NR3C1:NR3C1 agonists
Location: cytosol
Corticosteroids bind to the glucocorticoid receptor NR3C1 (Rupprecht et al. 1993, Lind et al. 2000), inhibiting pro-inflammatory NF-Kappa B and other inflammatory transcription factors, and promoting anti-inflammatory genes like interleukin-10. The short term effects of corticosteroids are decreased vasodilation and permeability of capillaries, as well as decreased leukocyte migration to sites of inflammation. From the Randomized Evaluation of COVID-19 Therapy (RECOVERY) trial in June 2020, dexamethasone was recommended for use in COVID-19 patients with severe respiratory symptoms. In the trial, dexamethasone reduced deaths by approximately one third in patients requiring ventilation and by one fifth in those requiring oxygen.
Where:
  HSP90:ATP:FKBP4:PTGES3:NR3C1 = complex of 2 PTGES3, HSP90 dimer, FKBP4(2-459), NR3C1, ATP
  HSP90 dimer = any of HSP90, HSP90 homodimer
  HSP90 = complex of 2 HSP90AA1(2-732)
  HSP90 homodimer = complex of 2 HSP90AB1(2-724)
  NR3C1 agonists = any of budesonide, RPR-251526, cortisol, DEXA, DFBA, CCI-18781, prednisone, Kenalog®, Zilretta®, desoximetasone, diflorasone diacetate, flunisolide, fluocinolone acetonide, fluocinonide, fluorometholone, methylprednisolone, mometasone, beclometasone, betamethasone, PREDL, clobetasol propionate, deflazacort, rimexolone
  budesonide = budesonide [Guide to Pharmacology:7434]
  RPR-251526 = ciclesonide [Guide to Pharmacology:7469]
  cortisol = cortisol [Guide to Pharmacology:2868]
  DEXA = dexamethasone [Guide to Pharmacology:2768]
  DFBA = difluprednate [Guide to Pharmacology:7474]
  CCI-18781 = fluticasone propionate [Guide to Pharmacology:7080]
  prednisone = prednisone [Guide to Pharmacology:7096]
  Kenalog® = triamcinolone [Guide to Pharmacology:2870]
  Zilretta® = triamcinolone acetonide [Guide to Pharmacology:2867]
  desoximetasone = desoximetasone [Guide to Pharmacology:7067]
  diflorasone diacetate = diflorasone diacetate [Guide to Pharmacology:7068]
  flunisolide = flunisolide [Guide to Pharmacology:7076]
  fluocinolone acetonide = fluocinolone acetonide [Guide to Pharmacology:7077]
  fluocinonide = fluocinonide [Guide to Pharmacology:7078]
  fluorometholone = fluorometholone [Guide to Pharmacology:7079]
  methylprednisolone = methylprednisolone [Guide to Pharmacology:7088]
  mometasone = mometasone [Guide to Pharmacology:9029]
  beclometasone = beclometasone [Guide to Pharmacology:7059]
  betamethasone = betamethasone [Guide to Pharmacology:7061]
  PREDL = prednisolone [Guide to Pharmacology:2866]
  clobetasol propionate = clobetasol propionate [Guide to Pharmacology:7062]
  deflazacort = deflazacort [Guide to Pharmacology:9477]
  rimexolone = rimexolone [Guide to Pharmacology:7099]
  HSP90:ATP:FKBP4:PTGES3:NR3C1:NR3C1 agonists = complex of 2 PTGES3, HSP90 dimer, FKBP4(2-459), ATP, NR3C1:NR3C1 agonists
  NR3C1:NR3C1 agonists = complex of NR3C1 agonists, NR3C1
PMID: 8282004, 10747884

Step 23. FKBP1A binds sirolimus
Equation: AY-22989 + FKBP1A → FKBP1A:sirolimus
Location: cytosol
Sirolimus is a macrolide compound obtained from Streptomyces hygroscopicus that acts by selectively blocking the transcriptional activation of cytokines thereby inhibiting cytokine production. It is bioactive only when bound to immunophilins. Sirolimus is a potent immunosuppressant and possesses both antifungal and antineoplastic properties. Sirolimus inhibits T lymphocyte activation and proliferation that occurs in response to antigenic and cytokine (Interleukin IL-2, IL-4, and IL-15) stimulation by a mechanism that is distinct from that of other immunosuppressants. Sirolimus also inhibits antibody production. In cells, sirolimus binds to the immunophilin, peptidyl-prolyl cis-trans isomerase (FKBP1A, FKBP-12), to generate an immunosuppressive complex. The sirolimus:FKBP1A complex has no effect on calcineurin activity (Bierer et al. 1991). This complex binds to and inhibits the activation of the mammalian Target Of Rapamycin (mTOR), a key regulatory kinase. This inhibition suppresses cytokine-driven T-cell proliferation, inhibiting the progression from the G1 to the S phase of the cell cycle (Sehgal 1998, 2003).
Where:
  AY-22989 = sirolimus [Guide to Pharmacology:6031]
  FKBP1A:sirolimus = complex of AY-22989, FKBP1A
PMID: 12742462, 9721431, 1715244

Step 24. BTK binds BTK inhibitors
Equation: BTK inhibitors [extracellular region] + Antigen:p-BCR:p-SYK:p-BLNK:CIN85:GRB2:SOS1:BTK:NCK1:VAV1:PLCG2 [plasma membrane] → BTK:BTK inhibitors [plasma membrane]
Tyrosine-protein kinase BTK (aka Bruton Tyrosine Kinase) is essential for B-cell development and differentiation, and in B-cell receptor signalling. It plays an important role in the function of immune cells of innate and adaptive immunity. BTK inhibitors prevent the proliferation, trafficking, chemotaxis and adhesion of B cells. BTK is also a driving force for chronic lymphocytic leukemia (CLL) and other B cell malignancies.
Ibrutinib is a first-in-class BTK inhibitor that irreversibly binds to Cys-481 in BTK's kinase domain and potently blocks its enzymatic activity (Ponader et al. 2012). It is used to treat CLL and mantle cell lymphoma (MCL).
Acalabrutinib, a second-generation BTK inhibitor, is used for the treatment of CCL (Byrd et al. 2015) and MCL (Cheah et al. 2016). It is in clinical trial in COVID-19 patients as part of the UK's ACCORD initiative. Preliminary data from off-label use in the US suggests that acalabrutinib therapy normalises inflammatory markers such as CRP and IL6 in patients with severe COVID-19. Targeting host hyperinflammation via BTK inhibition may be a rational therapeutic strategy that may improve patient outcomes in this disease (Roschewski et al. 2020).
Other BTK inhibitors which target BTK include spebrutinib, tirabrutinib, naquotinib and zanubrutinib (Tanaka et al. 2020).
Where:
  BTK inhibitors = any of acalabrutinib, ibrutinib, spebrutinib, tirabrutinib, zanubrutinib
  acalabrutinib = acalabrutinib [Guide to Pharmacology:8912]
  spebrutinib = spebrutinib [Guide to Pharmacology:7837]
  tirabrutinib = tirabrutinib [Guide to Pharmacology:9265]
  zanubrutinib = zanubrutinib [Guide to Pharmacology:9861]
  Antigen:p-BCR:p-SYK:p-BLNK:CIN85:GRB2:SOS1:BTK:NCK1:VAV1:PLCG2 = complex of NCK1, VAV1, BTK:PIP3, PLCG2:PIP3, Antigen:p-BCR:p-SYK:p-BLNK:CIN85:GRB2:SOS1
  BTK:PIP3 = complex of BTK, PIP3
  PIP3 = 1-phosphatidyl-1D-myo-inositol 3,4,5-trisphosphate(7-)
  PLCG2:PIP3 = complex of PIP3, PLCG2
  Antigen:p-BCR:p-SYK:p-BLNK:CIN85:GRB2:SOS1 = complex of p-BLNK:GRB2:SOS1:CIN85, Antigen:p-BCR:p-SYK
  p-BLNK:GRB2:SOS1:CIN85 = complex of p-5Y-BLNK, SH3KBP1, GRB2-1, SOS1
  p-5Y-BLNK: with O4'-phospho-L-tyrosine at 72, O4'-phospho-L-tyrosine at 84, O4'-phospho-L-tyrosine at 96, O4'-phospho-L-tyrosine at 178, O4'-phospho-L-tyrosine at 189
  Antigen:p-BCR:p-SYK = complex of Antigen:p-BCR, p-6Y-SYK
  Antigen:p-BCR = complex of p-BCR, Antigen
  p-BCR = complex of p-Y188,Y199-CD79A, IgM or IgD, p-Y196,Y207-CD79B
  p-Y188,Y199-CD79A: with O4'-phospho-L-tyrosine at 188, O4'-phospho-L-tyrosine at 199
  IgM or IgD = any of IgM, IgD
  IgM = complex of 2 Ig Antibody Light Chain, 2 IgM Heavy Chain
  Ig Antibody Light Chain = any of Ig Kappa, Ig Lambda
  Ig Kappa = complex of Ig Kappa Light Chain V Region, IGKC
  Ig Kappa Light Chain V Region = any of Ig kappa chain V region EV15 (IGKV5-2), Ig kappa chain V-I region AG (IGKV1D-33), Ig kappa chain V-I region AU (IGKV1D-33), Ig kappa chain V-I region BAN (IGKV1-16), Ig kappa chain V-I region DEE (IGKV1D-39), Ig kappa chain V-I region Daudi (IGKV1D-39), Ig kappa chain V-I region Gal (IGKV1-17), Ig kappa chain V-I region HK101 (IGKV1D-16), Ig kappa chain V-I region Wes (IGKV1D-12), Ig kappa chain V-II region Cum (IGKV2D-40), Ig kappa chain V-II region FR (IGKV2D-28), Ig kappa chain V-II region RPMI 6410 (IGKV2-30), Ig kappa chain V-III region B6 (IGKV3-20), Ig kappa chain V-III region POM (IGKV3-15), Ig kappa chain V-III region VG (IGKV3-11), IGKV4-1, IGKC, IGKV1-5, IGLV(23-?), IGKV A18 (IGKV2-29), IGKV1-12, IGKV2-28 (IGKV2D-28), IGKV2D-30, IGKV3D-20
  Ig Lambda = complex of Ig Lambda Light Chain V Region, Ig Lambda C region
  Ig Lambda Light Chain V Region = any of Ig lambda chain V region 4A (IGLV7-43), Ig lambda chain V-I region HA (IGLV1-47), Ig lambda chain V-I region NEW (IGLV1-51), Ig lambda chain V-I region NEWM (IGLV1-40), Ig lambda chain V-I region VOR (IGLV1-44), Ig lambda chain V-II region BOH (IGLV2-11), Ig lambda chain V-II region MGC (IGLV2-8), Ig lambda chain V-II region NEI (IGLV2-23), Ig lambda chain V-II region TOG (IGLV2-14), Ig lambda chain V-III region LOI (IGLV3-21), Ig lambda chain V-III region SH (IGLV3-19), Ig lambda chain V-IV region Bau (IGLV3-1), Ig lambda chain V-IV region Hil (IGLV3-25), Ig lambda chain V-IV region Kern (IGLV3-27), Ig lambda chain V-VI region AR (IGLV6-57)
  Ig Lambda C region = any of IGLC2, IGLC3, IGLC6, IGLC7, IGLC1
  IgM Heavy Chain = complex of Ig Heavy Chain V Region, IGHM
  Ig Heavy Chain V Region = any of Ig heavy chain V-I region EU (IGHV1-69), Ig heavy chain V-I region HG3 (IGHV1-46), Ig heavy chain V-II region ARH-77 (IGHV4-34), Ig heavy chain V-II region MCE (IGHV2-5), Ig heavy chain V-II region NEWM (IGHV4-59), Ig heavy chain V-II region OU (IGHV2-70), Ig heavy chain V-II region WAH (IGHV4-39), Ig heavy chain V-III region BRO (IGHV3-13), Ig heavy chain V-III region BUT (IGHV3-53), Ig heavy chain V-III region CAM (IGHV3-30), Ig heavy chain V-III region DOB (IGHV3-9), Ig heavy chain V-III region JON (IGHV3-7), Ig heavy chain V-III region KOL (IGHV3-33), Ig heavy chain V-III region TRO (IGHV3-11), Ig heavy chain V-III region WEA (IGHV3-48), IgH heavy chain V-III region VH26 precursor (IGHV3-23), IGHV7-81(1-?), IGHV(1-?), IGHV1-2
  IgD = complex of 2 Ig Antibody Light Chain, 2 IgD Heavy Chain
  IgD Heavy Chain = complex of Ig Heavy Chain V Region, IGHD
  p-Y196,Y207-CD79B: with O4'-phospho-L-tyrosine at 196, O4'-phospho-L-tyrosine at 207
  p-6Y-SYK: with O4'-phospho-L-tyrosine at 348, O4'-phospho-L-tyrosine at 352, O4'-phospho-L-tyrosine at 525, O4'-phospho-L-tyrosine at 526, O4'-phospho-L-tyrosine at 131, O4'-phospho-L-tyrosine at 323
  BTK:BTK inhibitors = complex of BTK inhibitors, Antigen:p-BCR:p-SYK:p-BLNK:CIN85:GRB2:SOS1:BTK:NCK1:VAV1:PLCG2
PMID: 26641137, 32503877, 31865062, 22180443, 26755518

Step 25. CRBN binds IMiDs
Equation: CRBN + IMiDs → CRBN:IMiDs
Location: cytosol
Immunomodulatory drugs (IMiDs), a new class of anti cancer drug derived from thalidomide, exert potent anti cancer effects. IMiDs bind to cereblon (CRBN), a substrate receptor of CRL4 E3 ligase, to induce the ubiquitination and degradation of IKZF1 and IKZF3 (encoding transcription factors Ikaros and Aiolos) in multiple myeloma cells, contributing to their anti myeloma activity (Ito & Handa 2016, 2019, Asatsuma Okumura et al. 2019).
Thalidomide and anti inflammatory mediator therapy are being evaluated for clinical efficacy in patients with severe COVID-19. These combine the immunosuppressive action of thalidomide with the anti inflammatory actions of glucocorticoids and COX inhibition (clinical trials NCT04273529 and NCT04273581).
Additional thalidomide analogues have activities that suggest possible roles for them in COVID-19 treatments although we have not annotated them here. Pomalidomide and lenalidomide act as immunomodulatory antineoplastic agents. Their primary target is CRBN. They bind to this target and inhibit ubiquitin ligase activity (Lopez Girona et al. 2012). IKZF1 and IKZF3 are susceptibility loci for systemic lupus erythematosus (SLE). Iberdomide (CC 220), a CRBN modulator with higher binding affinity than other IMiDs, targets a greater degradation of Ikaros and Aiolos than other IMiDs (Matyskiela et al. 2018, Schafer et al. 2018). Avadomide, currently in clinical studies, binds CRBN and promotes degradation of Aiolos and Ikaros in diffuse large B cell lymphoma (DLBCL) (Hagner et al. 2015), advanced solid tumors, non Hodgkin lymphoma (NHL) and multiple myeloma (Rasco et al. 2019).
Where:
  IMiDs = any of lenalidomide, pomalidomide, thalidomide, iberdomide, CC-122
  lenalidomide = lenalidomide [Guide to Pharmacology:7331]
  pomalidomide = pomalidomide [Guide to Pharmacology:7348]
  thalidomide = thalidomide [Guide to Pharmacology:7327]
  iberdomide = iberdomide [Guide to Pharmacology:9618]
  CC-122 = avadomide [Guide to Pharmacology:10522]
  CRBN:IMiDs = complex of CRBN, IMiDs
PMID: 31597822, 22552008, 31202702, 26002965, 27460676, 20223979, 30201761, 29945920, 28425720

Step 26. IMPDH tetramers bind IMPDH inhibitors
Equation: IMPDH tetramers + IMPDH inhibitors → IMPDH tetramers:IMPDH inhibitors
Location: cytosol
Inhibition of host inosine monophosphate dehydrogenases 1 and 2 (IMPDH1, IMPDH2) and subsequent depletion of cellular GTP pools is proposed to be a mechanism of action of IMPDH inhibitors (ribavirin, thioguanine, mycophenolic acid). IMPDH tetramers catalyzes the rate-limiting step where inosine 5′-monophosphate is converted to xanthine monophosphate during guanosine monophosphate (GMP) synthesis. GMP is later converted to guanosine triphosphate (GTP). IMPDH inhibitors mimic inosine 5′-monophosphate and act as competitive inhibitors of IMPDH (Nelson et al. 1990, Vethe et al. 2008, Elgemeie 2003, Te et al. 2007). Inhibited de novo synthesis of guanine nucleotides and decreased intracellular GTP pools leads to a decline in viral protein synthesis and limit replication of viral genomes (Mori et al. 2011).
Where:
  IMPDH tetramers = any of IMPDH1 tetramer, IMPDH2 tetramer
  IMPDH1 tetramer = complex of 4 IMPDH1
  IMPDH2 tetramer = complex of 4 IMPDH2
  IMPDH inhibitors = any of ERL-080, thioguanine, RBV
  ERL-080 = mycophenolic acid [Guide to Pharmacology:6832]
  thioguanine = thioguanine [Guide to Pharmacology:6845]
  IMPDH tetramers:IMPDH inhibitors = complex of IMPDH tetramers, IMPDH inhibitors
PMID: 1967654, 18609073, 21320556, 14529546, 21960835